Dihydrodemethylsterigmatocystin
KEGG compound C20444
Also called: DHDMST

## Properties
  Formula: C17H12O6
  Exact mass: 312.0634
  Mol weight: 312.27

## Reactions
  S-Adenosyl-L-methionine + Dihydrodemethylsterigmatocystin <=> S-Adenosyl-L-homocysteine + Dihydrosterigmatocystin (R10403, EC 2.1.1.109)
  Versicolorin B <=> Dihydrodemethylsterigmatocystin (R10480)

## Pathways
  Aflatoxin biosynthesis (map00254)
  Metabolic pathways (map01100)
  Biosynthesis of secondary metabolites (map01110)

## Cross-references
  PubChem: 163312181
  ChEBI: 190744
